glimepiride
Homo sapiens, Comparative Toxicogenomics Database, MeSH C057619

Glimepiride results in increased expression of mRNA:
- CAPN1, CAPN10, CAPN2, CASP3, TP53 (PMID 33652124)

Glimepiride results in decreased activity of protein:
- AKR1C1, AKR1C3 (PMID 26362498)
- ABCB11 (PMID 20829430)

Glimepiride results in increased activity of protein:
- CASP3 (PMID 33652124)
- NR1I2 (PMID 25455453)

Glimepiride affects the expression of mRNA:
- HLA-G (PMID 25811541)

Glimepiride results in decreased expression of protein:
- INS (PMID 15642492)

Interactions in context:
- glimepiride inhibits the reaction [ABCB11 protein results in increased transport of Taurocholic Acid] (PMID 24014644)
- [KCNJ11 mutant form co-treated with ABCC8 mutant form] results in decreased susceptibility to glimepiride (PMID 22209866)
- [glimepiride results in increased activity of NR1I2 protein] which results in increased expression of CYP3A4 mRNA (PMID 25455453)
- glimepiride affects the reaction [SLCO1B1 protein results in increased uptake of Sulfobromophthalein] (PMID 23121773)
- glimepiride inhibits the reaction [SLCO1B1 protein results in increased uptake of Atorvastatin] (PMID 23121773)
- glimepiride affects the reaction [SLCO1B3 protein results in increased uptake of Atorvastatin] (PMID 23121773)
- glimepiride affects the reaction [SLCO1B3 protein results in increased uptake of Sulfobromophthalein] (PMID 23121773)
- glimepiride inhibits the reaction [SLCO2B1 protein results in increased uptake of Atorvastatin] (PMID 23121773)
- glimepiride inhibits the reaction [SLCO2B1 protein results in increased uptake of Sulfobromophthalein] (PMID 23121773)

Effects on cell and tissue processes:
- glimepiride results in decreased calcium-dependent cysteine-type endopeptidase activity, in Pancreas, Cell Line, Tumor, Intracellular Space (PMID 33652124)
- glimepiride affects cellular calcium ion homeostasis, in Pancreas, Cell Line, Tumor, Intracellular Space (PMID 33652124)
- glimepiride results in decreased cellular metabolic process, in Pancreas, Cell Line, Tumor (PMID 33652124)
